IAA biosynthesis VII

Organisms with evidence: Arabidopsis thaliana
Source: PlantCyc 17.0

Identifier: PWY-6066
Pathway class: Auxin Biosynthesis
Linked pathways: 4-(indol-3-yl)butanoate -> 4-(indol-3-yl)butanoate + UDP-α-D-glucose => 4-(indol-3-yl)butanoyl-β-D-glucose + UDP
Expected taxonomic range: Embryophyta
References: PMID 18725356, 15749753, 16272432, 16113209, 11706205

Summary:
Indole-3-acetic acid (IAA) is a prevalent form of auxin, an important hormone that affects many aspects of plant growth and development [PMID 15749753]. Levels of biologically active IAA are tightly controlled by auxin synthesis, storage, transport, and inactivation processes. Indole-3-butyric acid (IBA) is believed to be a storage form of auxin that is generated through the addition of two methylene units to IAA [PMID 15749753, 18725356]. Although some experiments indicate that IBA is a biologically active auxin, genetic evidence suggests that free IAA must be released from inactive IBA to exert an effect. IBA appears to be metabolized to IAA through a series of reactions reminiscent of fatty acid β-oxidation [PMID 15749753, 18725356]. Three enzymes, IBR1, IBR3, and IBR10, believed to act in this pathway have been identified in Arabidopsis thaliana through screens for IBA resistant mutants. All three enzymes have peroxisomal targeting sequences and two (IBR1 and IBR10) have been identified in a study of the peroxisomal proteome in mature Arabidopsis leaves suggesting that IBA is metabolized to IAA in this organelle [PMID 18725356, 17277896, 17951448]. This hypothesis is further supported by the fact that mutations in several proteins required for peroxisomal biogenesis (PEX4 [PMID 16272432], PEX5 [PMID 11063705], PEX6 [PMID 14745029], PEX7 [PMID 15548601], PEX12 [PMID 16113209]) and for the import of peroxisomal substrates (PXA1/CTS1/PED3 [PMID 11706205]) cause IBA-resistant phenotypes in Arabidopsis. IBA has been identified in a number of different plant species, including Arabidopsis thaliana col, Daucus carota, Nicotiana tabacum, Pisum sativum, and Zea mays (see references in ). Moreover, proteins with a high degree of sequence similarity to IBR1, IBR3, and IBR10 can be found in a number of other plant species [PMID 17277896, 18725356] indicating that the release of IAA from IBA may be conserved throughout the plant kingdom as a means of finely controlling the levels of active auxin present in plant cells.

Steps:
1. 4-(indol-3-yl)butanoate + coenzyme A + ATP => indole-3-butyryl-CoA + AMP + pyrophosphate (EC 6.2.1; RXN-9808)
   no enzyme is linked to this step in the database
2. indole-3-butyryl-CoA => 2-trans-indole-3-butyryl-CoA (EC 1.3; RXN-9809)
   enzyme: IBA-CoA oxidase [Arabidopsis thaliana], encoded by IBR3 (AT3G06810); evidence: PMID 17277896, 17951448. Note: IBR3 encodes a protein with similarity to acyl-CoA dehydrogenases. Mutations in IBR3 render Arabidopsis plants resistant to indole-3-butryic acid, a putative storage form of the biologically active auxin IAA (indole-3-acetic acid). IBR3 is hypothesized to carry out the second step in a β-oxidation-like process of IBA metabolism in Arabidopsis. Though its subcellular location has not been determined, IBR3 has a peroxisomal targeting sequence and two other putative IBA metabolic enzymes (IBR1 and IBR10) can be found in this organelle. No specific enzymatic activity has been documented for IBR3, but double mutant analyses with CHY1 argue against a role for IBR3 in general fatty acid β-oxidation.
3. 2-trans-indole-3-butyryl-CoA => 3-hydroxy-indole-3-butyryl-CoA (EC 4.2; RXN-9810)
   no enzyme is linked to this step in the database
4. 3-hydroxy-indole-3-butyryl-CoA => 3-keto-indole-3-butyryl-CoA (EC 1.1; RXN-9811)
   enzyme: 3-hydroxy-indole-3-butyryl 3-hydroxyacyl-CoA dehydrogenase [Arabidopsis thaliana], encoded by IBR1 (AT4G05530); located in peroxisome; evidence: PMID 18725356. Note: IBR1 is a peroxisomal member of the short-chain dehydrogenase/reductase (SDR) family of enzymes. Loss of IBR1 function causes increased resistance to indole-3-butyric acid (IBA), a putative storage form of auxin, without affecting plant responses to the biologically active auxins IAA (indole-3-acetic acid), NAA, and 2,4-D. This enzyme may be responsible for catalyzing a dehydrogenation step in the β-oxidation-like conversion of IBA to IAA.
5. 3-keto-indole-3-butyryl-CoA + coenzyme A => indole-3-acetyl-CoA + acetyl-CoA (EC 2.3.1; RXN-9812)
   no enzyme is linked to this step in the database
6. indole-3-acetyl-CoA + H2O => (indol-3-yl)acetate + coenzyme A (EC 3.1.2; RXN-9813)
   no enzyme is linked to this step in the database

Genes (2): IBR3, IBR1
